Reaction: Acetyl-CoA + Asp-Asp-Asp-Ile-peptide <-> H+ + Coenzyme A + N-Acetyl-Asp-Asp-Asp-Ile-peptide (SABIO-RK)

Drosophila melanogaster: Acyltransferases (EC 2.3.1), Naa80 (Q59DX8). Source: Structural determinants and cellular environment define processed actin as the sole substrate of the N-terminal acetyltransferase NAA80 (PMID 29581307).
  Asp-Asp-Asp-Ile-peptide + Acetyl-CoA => H+ + N-Acetyl-Asp-Asp-Asp-Ile-peptide + Coenzyme A; recombinant; 37 °C; kcat 0.01 ± 0.0003333 s^-1, concentration(unknown compound) 2e-06 M, Km(Asp-Asp-Asp-Ile-peptide) 0.00055 ± 6e-05 M, concentration(Asp-Asp-Asp-Ile-peptide) 0.000125 to 0.002 M, concentration(Acetyl-CoA) 0.0003 M, kcat/Km(Asp-Asp-Asp-Ile-peptide) 18.17 ± 2 M^-1 s^-1
  Acetyl-CoA + Asp-Asp-Asp-Ile-peptide => Coenzyme A + H+ + N-Acetyl-Asp-Asp-Asp-Ile-peptide
  Acetyl-CoA + Asp-Asp-Asp-Ile-peptide => Coenzyme A + N-Acetyl-Asp-Asp-Asp-Ile-peptide + H+
Homo sapiens: Acyltransferases (EC 2.3.1), NAA80 (Q93015). Source: Structural determinants and cellular environment define processed actin as the sole substrate of the N-terminal acetyltransferase NAA80 (PMID 29581307).
  Asp-Asp-Asp-Ile-peptide + Acetyl-CoA => H+ + N-Acetyl-Asp-Asp-Asp-Ile-peptide + Coenzyme A; inhibited by CoA-N-Acetyl-Asp-Asp-Asp-Ile-NH2; rate law Inhibition; recombinant; 37 °C; concentration(CoA-N-Acetyl-Asp-Asp-Asp-Ile-NH2) 0 to 0.0005 M, Ki(CoA-N-Acetyl-Asp-Asp-Asp-Ile-NH2) 4.3e-08 M, concentration(Acetyl-CoA) 0.0003 M, concentration(Asp-Asp-Asp-Ile-peptide) 0.0003 M, IC50(CoA-N-Acetyl-Asp-Asp-Asp-Ile-NH2) 3.8e-07 M, concentration(unknown compound) 5e-08 M